A drug

## Properties
Formula: C22H36N2O5S. HCl. H2O
Exact mass: 494.2217
Mol weight: 495.07

## Efficacy
Platelet aggregation inhibitor, Glycoprotein IIb/IIIa receptor antagonist

## Targets
ITGA2B/ITGB3

## Pathways of the targets
Platelet activation (hsa04611)
Hematopoietic cell lineage (hsa04640)

## Class
Blood modifier agent
DG01950  Antithrombotic agent
DG01712  Antiplatelet agent
DG01811  Fibrinogen receptor antagonist

The drug described above: Tirofiban hydrochloride (USAN)
KEGG drug D01029
Also called: Tirofiban hydrochloride hydrate; Aggrastat (TN)

## Classification
Anatomical Therapeutic Chemical (ATC) classification > B BLOOD AND BLOOD FORMING ORGANS > B01 ANTITHROMBOTIC AGENTS > B01A ANTITHROMBOTIC AGENTS > B01AC Platelet aggregation inhibitors excl. heparin > B01AC17 Tirofiban
Drug groups > Blood modifier agent > DG01950  Antithrombotic agent > DG01712  Antiplatelet agent > DG00159  Tirofiban
Drug groups > Blood modifier agent > DG01811  Fibrinogen receptor antagonist > DG00159  Tirofiban
Target-based classification of drugs > Cell surface molecules and ligands > Cell adhesion molecules: other families > Integrins > ITGA2B/ITGB3

## Comment
Treatment of acute coronary syndrome
ATC code: B01AC17
Chemical structure group: DG00159
Product (DG00159): D01029<US>

## Cross-references
CAS: 150915-40-5
PubChem: 7848092
LigandBox: D01029
